A KEGG ortholog group

[Pathways]
* Neurotrophin signaling pathway (map04722)

[Diseases]
* Congenital polycythemia (H00236)
* Type 1 diabetes mellitus (H00408)
* Myelofibrosis (H01605)
* Essential thrombocythemia (H01612)

Name of this ortholog: SH2B adaptor protein 1/3
KEGG ortholog K12459
Symbol: SH2B1_3

[Genes in model organisms]
* Homo sapiens (human): SH2B3, SH2B1
* Mus musculus (house mouse): Sh2b3, Sh2b1
* Rattus norvegicus (rat): Sh2b3, Sh2b1
* Danio rerio (zebrafish): sh2b3, sh2b1

[Cross-references]
* GO: 0005070 0005068

[References]
* Nishi M et al. Kinase activation through dimerization by human SH2-B. Mol Cell Biol 25:2607-21 (2005) doi:10.1128/MCB.25.7.2607-2621.2005
* Wang X et al. SH2-B is a positive regulator of nerve growth factor-mediated activation of the Akt/Forkhead pathway in PC12 cells. J Biol Chem 279:133-41 (2004) doi:10.1074/jbc.M310040200
